camk1gb (ZFIN:ZDB-GENE-040426-1694)
GO-CAM causal activity model. Organism: Danio rerio.

Annotated activities:
- camk1gb acts causally upstream of or within locomotor rhythm [PMID 23284293]